Pathway: tetrahydrofolate interconversion
Organism: Polaromonas naphthalenivorans (strain CJ2)

Class: One-carbon metabolism

Member: Bifunctional protein FolD, gene folD (Pnap_1778), UniProt A1VN60, EC 1.5.1.5, 3.5.4.9
  (6R)-5,10-methylene-5,6,7,8-tetrahydrofolate + NADP(+) = (6R)-5,10-methenyltetrahydrofolate + NADPH [RHEA:22812]
  (6R)-5,10-methenyltetrahydrofolate + H2O = (6R)-10-formyltetrahydrofolate + H(+) [RHEA:23700]
  Function: Catalyzes the oxidation of 5,10-methylenetetrahydrofolate to 5,10-methenyltetrahydrofolate and then the hydrolysis of 5,10-methenyltetrahydrofolate to 10-formyltetrahydrofolate.
  Evidence for the pathway: by sequence model
Member: Serine hydroxymethyltransferase, gene glyA (Pnap_2907), UniProt A1VRC8, EC 2.1.2.1
  (6R)-5,10-methylene-5,6,7,8-tetrahydrofolate + glycine + H2O = (6S)-5,6,7,8-tetrahydrofolate + L-serine [RHEA:15481]
  Cofactors: pyridoxal 5'-phosphate
  Location: Cytoplasm
  Function: Catalyzes the reversible interconversion of serine and glycine with tetrahydrofolate (THF) serving as the one-carbon carrier. This reaction serves as the major source of one-carbon groups required for the biosynthesis of purines, thymidylate, methionine, and other important biomolecules. Also exhibits THF-independent aldolase activity toward beta-hydroxyamino acids, producing glycine and aldehydes, via a retro-aldol mechanism.
  Evidence for the pathway: by sequence model
